Candidate Homo sapiens genes, from OCR of the figure and alias matching: ANXA2, RASGRP3, RORC, AGPS, ANXA1, SOS2, ACOT12, SOS1

Caption: Functions of proteins implicated in cell wall-related signaling and development. Receptor-like proteins and extracellular proteins are shown that have a function in cell wall sensing and/or signaling. From left to right: FEI1 and FEI2 are LRR-containing RLKs that influence cellulose content and act in a linear pathway with the GPI-anchored SOS5. A direct interaction, however, has so far not been shown. THE1 senses cellulose deficiencies and, under these conditions, induces changes in cell wall structures. COBRA is a GPI-anchored membrane-associated protein important for the orientation of cellulose microfibrils. WAK1 binds GRP3, a Gly-rich protein, and both WAK1 and WAK2 are able to interact with pectin. WAK2 activates MAPK3 and thus possibly other MAPKs and induces a vacuolar invertase to modify turgor pressure. The membrane-associated PERK4 interacts with pectin and activates Ca2+ channels, leading to increased cytosolic Ca2+ content, which can induce changes in intracellular and extracellular pH and the NADPH oxidase (NOX)-dependent production of ROS. The Arg-Gly-Asp (RGD) tripeptide is a cell-adhesion motif and is bound by at least one LecRK. AGPs are GPI-anchored membrane-associated proteins implicated in cell wall-related signaling. LRX1 is an extracellular receptor binding an unknown interactor and is insolubilized in the cell wall. ANX1 and ANX2 are important for pollen tube rupture involving sudden changes in the cell wall. The TOR kinase is central to the TOR pathway that also influences cell wall structure, by a so far unknown mechanism. Solid, double-arrowed lines indicate experimentally shown interactions or signaling outputs; dashed arrows indicate possible, but not experimentally shown, interactions. Wavy lines represent GPI anchors. [See online article for color version of this figure.]
Paper: Monitoring the Outside: Cell Wall-Sensing Mechanisms. Christoph Ringli. Plant Physiol. 2010 Aug;153(4):1445-1452. PMC2923904, F1
Pathway figure: Functions of proteins implicated in cell wall-related signaling and development
